sirodesmin PL biosynthetic gene cluster from Leptosphaeria maculans (MIBiG BGC0001044)

Organism: Leptosphaeria maculans (NCBI taxon 5022)
Biosynthetic class: NRPS, Type I
Locus: AY553235.1, positions 13885-61960
Annotation: completeness unknown, quality questionable.

Compounds
- sirodesmin PL: C20H26N2O8S2, 486.1131 Da; SMILES C[C@@H]1C(C(=O)[C@]2(O1)C[C@@H]3[C@]([C@@H]2OC(=O)C)(C[C@]45N3C(=O)[C@](N(C4=O)C)(SS5)CO)O)(C)C; bioactivity: antibacterial at 10.0 µg/mL; database ids pubchem:15608374

Genes, in cluster order
- sirH (AAS92539.1): SirH
- sirQ (AAS92540.1): SirQ
- sirI (AAS92541.1): SirI. predicted role: biosynthetic, additional; domain order Aminotran_1_2
- sirJ (AAS92542.1): SirJ
- sirR (AAS92543.1): SirR
- sirB (AAS92544.1): SirB. predicted role: biosynthetic, additional; domains p450
- sirP (AAS92545.1): SirP. predicted role: biosynthetic; domain order AMP-binding - PP-binding - Condensation_DCL - AMP-binding - PCP - Condensation_LCL - ACP
- sirG (AAS92546.1): SirG. predicted role: biosynthetic, additional; domains GST_N_3, GST_C
- sirC (AAS92547.1): SirC. predicted role: biosynthetic, additional; domains p450
- sirM (AAS92548.1): SirM. predicted role: biosynthetic, additional
- sirE (AAS92549.1): SirE. predicted role: biosynthetic, additional; domains p450
- sirS (AAS92550.1): SirS
- sirZ (AAS92551.1): SirZ
- sirA (AAS92552.1): SirA. predicted role: transport
- sirN (AAT01502.1): SirN
- sirO (AAS92553.1): SirO. predicted role: biosynthetic, additional
- sirD (AAS92554.1): SirD. predicted role: biosynthetic; domains dmat
- sirT (AAS92555.1): SirT. predicted role: biosynthetic, additional; domains Pyr_redox_2

References: PMID 15387811, PMID 19762440, PMID 18023597, PMID 15707846, doi:10.1128/aem.55.6.1555-1559.1989